Cullin 1-RBX1-Skp1
Type: complex
Organism: Homo sapiens
Identifier: SIGNOR-C529
Members: RBX1, SKP1, CUL1

Targets:
Cullin 1-RBX1-Skp1 (complex) destabilizes ARF6. PMID 18094045
Cullin 1-RBX1-Skp1 (complex) destabilizes EIF3F by binding. PMID 18354498
Cullin 1-RBX1-Skp1 (complex) destabilizes ABCB1 by polyubiquitination. PMID 26299618
Cullin 1-RBX1-Skp1 (complex) destabilizes ALDH3A1 by polyubiquitination. PMID 26124079
Cullin 1-RBX1-Skp1 (complex) destabilizes ALDH3A2 by polyubiquitination. PMID 26124079
Cullin 1-RBX1-Skp1 (complex) destabilizes ALDH3B1 by polyubiquitination. PMID 26124079
Cullin 1-RBX1-Skp1 (complex) destabilizes AURKB by polyubiquitination. PMID 23370391
Cullin 1-RBX1-Skp1 (complex) destabilizes BACE1 by polyubiquitination. PMID 20854419
Cullin 1-RBX1-Skp1 (complex) destabilizes BIRC5 by polyubiquitination at Lys90, Lys91. PMID 25778398
Cullin 1-RBX1-Skp1 (complex) destabilizes BRCA1 by polyubiquitination. PMID 23086937
Cullin 1-RBX1-Skp1 (complex) destabilizes BSG by polyubiquitination. PMID 28117675
Cullin 1-RBX1-Skp1 (complex) destabilizes BTRC by polyubiquitination. PMID 31406304
Cullin 1-RBX1-Skp1 (complex) destabilizes CBX5 by polyubiquitination. PMID 23431138
Cullin 1-RBX1-Skp1 (complex) destabilizes CCND1 by polyubiquitination. PMID 11439327, PMID 17205132
Cullin 1-RBX1-Skp1 (complex) destabilizes CCND2 by polyubiquitination. PMID 22323446
Cullin 1-RBX1-Skp1 (complex) destabilizes CCND3 by polyubiquitination. PMID 22024926
Cullin 1-RBX1-Skp1 (complex) destabilizes CCNE1 by polyubiquitination. PMID 10790373, PMID 17298674
Cullin 1-RBX1-Skp1 (complex) destabilizes CCNE2 by polyubiquitination. PMID 17298674
Cullin 1-RBX1-Skp1 (complex) destabilizes CDT1 by polyubiquitination. PMID 10790373
Cullin 1-RBX1-Skp1 (complex) destabilizes CHEK1 by polyubiquitination. PMID 19716789
Cullin 1-RBX1-Skp1 (complex) destabilizes CHUK by polyubiquitination. PMID 10321728
Cullin 1-RBX1-Skp1 (complex) destabilizes CRBN by polyubiquitination. PMID 30026574
Cullin 1-RBX1-Skp1 (complex) destabilizes CRY2 by polyubiquitination. PMID 17463251
Cullin 1-RBX1-Skp1 (complex) destabilizes CYGB by polyubiquitination. PMID 28948618
Cullin 1-RBX1-Skp1 (complex) destabilizes Cullin 1-RBX1-Skp1 (complex) by polyubiquitination. PMID 19762596
Cullin 1-RBX1-Skp1 (complex) destabilizes DCTN1 by polyubiquitination. PMID 17532294
Cullin 1-RBX1-Skp1 (complex) destabilizes EID1 by polyubiquitination. PMID 26085330
Cullin 1-RBX1-Skp1 (complex) destabilizes ELK1 by polyubiquitination. PMID 23940030
Cullin 1-RBX1-Skp1 (complex) destabilizes EP300 by polyubiquitination. PMID 18809579
Cullin 1-RBX1-Skp1 (complex) destabilizes ERCC3 by polyubiquitination. PMID 30762924
Cullin 1-RBX1-Skp1 (complex) destabilizes ERO1A by polyubiquitination. PMID 27855403
Cullin 1-RBX1-Skp1 (complex) destabilizes FBXL2 by polyubiquitination. PMID 25721664
Cullin 1-RBX1-Skp1 (complex) destabilizes FBXL7 by polyubiquitination at Lys109. PMID 25654763
Cullin 1-RBX1-Skp1 (complex) destabilizes FBXO15 by polyubiquitination. PMID 24703837
Cullin 1-RBX1-Skp1 (complex) destabilizes FBXO28 by polyubiquitination. PMID 31678254
Cullin 1-RBX1-Skp1 (complex) destabilizes FXR1 by polyubiquitination. PMID 29142209
Cullin 1-RBX1-Skp1 (complex) destabilizes GKAP1 by polyubiquitination. PMID 20389280
Cullin 1-RBX1-Skp1 (complex) destabilizes GSTP1 by polyubiquitination. PMID 31024008
Cullin 1-RBX1-Skp1 (complex) destabilizes HIPK2 by polyubiquitination. PMID 18809579
Cullin 1-RBX1-Skp1 (complex) destabilizes IKBKB by polyubiquitination. PMID 10321728
Cullin 1-RBX1-Skp1 (complex) destabilizes IL22RA1 by polyubiquitination. PMID 26171402
Cullin 1-RBX1-Skp1 (complex) destabilizes JUN by polyubiquitination. PMID 14739463
Cullin 1-RBX1-Skp1 (complex) destabilizes LAMP2 by polyubiquitination. PMID 28743755
Cullin 1-RBX1-Skp1 (complex) destabilizes MSX2 by polyubiquitination. PMID 31548378
Cullin 1-RBX1-Skp1 (complex) destabilizes MYOD1 by polyubiquitination. PMID 19319192
Cullin 1-RBX1-Skp1 (complex) destabilizes NABP2 by polyubiquitination. PMID 25249620
Cullin 1-RBX1-Skp1 (complex) destabilizes NFKB2 by polyubiquitination. PMID 22388891
Cullin 1-RBX1-Skp1 (complex) destabilizes NFKBIB by polyubiquitination. PMID 10514424
Cullin 1-RBX1-Skp1 (complex) destabilizes NLRP3 by polyubiquitination at Lys689. PMID 26037928
Cullin 1-RBX1-Skp1 (complex) destabilizes NUDT1 by polyubiquitination. PMID 28947420
Cullin 1-RBX1-Skp1 (complex) destabilizes PIK3R2 by polyubiquitination. PMID 23604317
Cullin 1-RBX1-Skp1 (complex) destabilizes PSEN1 by polyubiquitination. PMID 12354302
Cullin 1-RBX1-Skp1 (complex) destabilizes SKP2 by polyubiquitination. PMID 11032804
Cullin 1-RBX1-Skp1 (complex) destabilizes SMURF1 by polyubiquitination at LYS357, LYS355. PMID 21572392
Cullin 1-RBX1-Skp1 (complex) destabilizes SMURF1 by polyubiquitination. PMID 25721664
Cullin 1-RBX1-Skp1 (complex) destabilizes SNAI1 by polyubiquitination. PMID 24157836
Cullin 1-RBX1-Skp1 (complex) destabilizes SQSTM1 by polyubiquitination. PMID 25721664
Cullin 1-RBX1-Skp1 (complex) destabilizes TELO2 by polyubiquitination. PMID 23263282
Cullin 1-RBX1-Skp1 (complex) destabilizes TP73 by polyubiquitination. PMID 19581926
Cullin 1-RBX1-Skp1 (complex) destabilizes TTI1 by polyubiquitination. PMID 23263282
Cullin 1-RBX1-Skp1 (complex) up-regulates the activity of RAD51 by ubiquitination at Lys64, Lys58. PMID 25585578
Cullin 1-RBX1-Skp1 (complex) destabilizes BAG3 by ubiquitination. PMID 34215846
Cullin 1-RBX1-Skp1 (complex) destabilizes BSG by ubiquitination. PMID 28117675
Cullin 1-RBX1-Skp1 (complex) destabilizes KDM4A by ubiquitination. PMID 21768309
Cullin 1-RBX1-Skp1 (complex) destabilizes KLF4 by ubiquitination. PMID 26087183
Cullin 1-RBX1-Skp1 (complex) destabilizes MDM2 by ubiquitination. PMID 31138683
Cullin 1-RBX1-Skp1 (complex) destabilizes SNAI1 by ubiquitination. PMID 29945959
Cullin 1-RBX1-Skp1 (complex) destabilizes TP53 by ubiquitination. PMID 26868148